Precorrin 6X + Acetate + S-Adenosyl-L-homocysteine <=> Precorrin 5 + S-Adenosyl-L-methionine + H2O
KEGG reaction R05219

Equation:
Precorrin 6X + Acetate + S-Adenosyl-L-homocysteine <=> Precorrin 5 + S-Adenosyl-L-methionine + H2O

Compounds:
H2O (C00001, H2O)
S-Adenosyl-L-methionine (C00019, C15H22N6O5S)
S-Adenosyl-L-homocysteine (C00021, C14H20N6O5S)
Acetate (C00033, C2H4O2)
Precorrin 6X (C06320, C44H54N4O16)
Precorrin 5 (C06416, C45H54N4O17)

Substrate-product pairs:
S-Adenosyl-L-methionine / S-Adenosyl-L-homocysteine (RC00003)
Acetate / Precorrin 5 (RC00923)
Precorrin 6X / Precorrin 5 (RC02890)

Pathways:
Porphyrin metabolism (map00860)
Metabolic pathways (map01100)
Biosynthesis of cofactors (map01240)

Modules:
Cobalamin biosynthesis, aerobic, uroporphyrinogen III => precorrin 2 => cobyrinate a,c-diamide (M00925)

Enzymes:
precorrin-6A synthase (deacetylating) (EC 2.1.1.152)

Orthologs:
precorrin-6A synthase (cobF, K02228)

Cross-references:
RHEA: 18264
